POLH: pathway-derived functional interactions
Reactome functional interaction network. Organism: Homo sapiens.

- POLH acts on [catalysis, same complex, shared input] ISG15, RPS27A, UBA52, UBB, UBC.
- POLH acts on [catalysis, shared input] UBA7.
- POLH is acted on by [expression control] TAF1.
- POLH is functionally linked, without direction, to [same complex, shared input] NPLOC4, PCNA, RFC1, RFC2, RFC3, RFC4, RFC5, RPA1, RPA2, RPA3, SPRTN, TRIM25, UBE2L6, UFD1, USP10, VCP.
- POLH is inhibited by (-) [inhibition, same complex, shared input] RCHY1.